Pathway: chorismate biosynthesis
Organism: Methylobacterium radiotolerans (strain ATCC 27329 / DSM 1819 / JCM 2831 / NBRC 15690 / NCIMB 10815 / 0-1)

Class: Metabolic intermediate biosynthesis

Sub-pathway: chorismate from D-erythrose 4-phosphate and phosphoenolpyruvate
Step 3 of 7: 3-dehydroquinate dehydratase, gene aroQ (Mrad2831_5319), UniProt B1LXE5, EC 4.2.1.10
  3-dehydroquinate = 3-dehydroshikimate + H2O [RHEA:21096]
  Function: Catalyzes a trans-dehydration via an enolate intermediate.
  Evidence for the pathway: by sequence model
Step 4 of 7: Shikimate dehydrogenase (NADP(+)), gene aroE (Mrad2831_4285), UniProt B1M3B2, EC 1.1.1.25
  shikimate + NADP(+) = 3-dehydroshikimate + NADPH + H(+) [RHEA:17737]
  Function: Involved in the biosynthesis of the chorismate, which leads to the biosynthesis of aromatic amino acids. Catalyzes the reversible NADPH linked reduction of 3-dehydroshikimate (DHSA) to yield shikimate (SA).
  Evidence for the pathway: by sequence model
Step 6 of 7: 3-phosphoshikimate 1-carboxyvinyltransferase, gene aroA (Mrad2831_5616), UniProt B1M0N9, EC 2.5.1.19
  3-phosphoshikimate + phosphoenolpyruvate => 5-O-(1-carboxyvinyl)-3-phosphoshikimate + phosphate [RHEA:21256]
  Location: Cytoplasm
  Function: Catalyzes the transfer of the enolpyruvyl moiety of phosphoenolpyruvate (PEP) to the 5-hydroxyl of shikimate-3-phosphate (S3P) to produce enolpyruvyl shikimate-3-phosphate and inorganic phosphate.
  Evidence for the pathway: by sequence model
Step 7 of 7: Chorismate synthase, gene aroC (Mrad2831_2757), UniProt B1M325, EC 4.2.3.5
  5-O-(1-carboxyvinyl)-3-phosphoshikimate = chorismate + phosphate [RHEA:21020]
  Cofactors: FMNH2
  Evidence for the pathway: by sequence model
